Cholesterol Metabolism in an unnamed organism
Subsystem of Thomas2014 - The effect of aspirin resistance on platelet metabolism (constraint-based modelling) (BioModels MODEL1401290000), a genome-scale metabolic model of an unnamed organism. It holds 2 reactions and 2 genes.

reaction | equation | compartment | EC | gene rule | PMID
ACACT1: acetyl-CoA C-acetyltransferase | 2 Acetyl-CoA cytosol <=> Acetoacetyl-CoA cytosol + Coenzyme A cytosol | cytosol | - | 39 | -
HMGLm: hydroxymethylglutaryl-CoA lyase | Hydroxymethylglutaryl-CoA mitochondria => Acetoacetate mitochondria + Acetyl-CoA mitochondria | mitochondrion | 4.1.3.4 | 3155 | -

Genes: 39, 3155